Reaction catalysed:
- androstan-3alpha,17beta-diol + NAD(+) = 17beta-hydroxyandrostanone + NADH + H(+)
Rhea reactions: androstan-3alpha,17beta-diol + NAD(+) = 17beta-hydroxyandrostanone + NADH + H(+) (RHEA:22400); 5alpha-androstane-3alpha,17beta-diol + NAD(+) = 17beta-hydroxy-5alpha-androstan-3-one + NADH + H(+) (RHEA:42004)
Pathways recorded on its proteins:
- Steroid metabolism (12)
- Cofactor metabolism; retinol metabolism (6)
- Amino-acid degradation; L-isoleucine degradation (4)
- Lipid metabolism; fatty acid beta-oxidation (4)
- Lipid metabolism; bile acid biosynthesis (4)
- Lipid metabolism; steroid degradation (3)
- Lipid metabolism; C21-steroid hormone metabolism (1)

Swiss-Prot proteins (34 in 12 organisms):
- Bos taurus (Bovine): AKR1C3 (P05980), AKR1C4 (P52898), DHRS9 (Q8HYR6), HSD17B6 (Q3T001), HSD17B10 (O02691), RDH5 (Q27979)
- Drosophila melanogaster (Fruit fly): scu (O18404)
- Homo sapiens (Human): AKR1C1 (Q04828), AKR1C3 (P42330), AKR1C4 (P17516), DHRS9 (Q9BPW9), HSD17B6 (O14756), HSD17B10 (Q99714), RDH16 (O75452), RDH5 (Q92781)
- Macaca fascicularis (Crab-eating macaque) (Cynomolgus monkey): AKR1C1 (Q95JH7), AKR1C4 (Q95JH5)
- Macaca fuscata fuscata (Japanese macaque): AKR1C1 (Q95JH6), AKR1C4 (Q95JH4)
- Mus musculus (Mouse): Dhrs9 (Q58NB6), Hsd17b6 (Q9R092), Hsd17b10 (O08756), Rdh16 (O54909), Rdh5 (O55240)
- Mycobacterium bovis (strain ATCC BAA-935 / AF2122/97): fabG3 (P69166)
- Mycobacterium tuberculosis (strain ATCC 25618 / H37Rv): fabG3 (P9WGT1)
- Mycobacterium tuberculosis (strain CDC 1551 / Oshkosh): fabG3 (P9WGT0)
- Pongo abelii (Sumatran orangutan) (Pongo pygmaeus abelii): AKR1C1 (Q5REQ0), AKR1C3 (Q5R7C9)
- Rattus norvegicus (Rat): Dhrs9 (Q8VD48), Hsd17b6 (O54753), Hsd17b10 (O70351), Rdh16 (P50170)
- Streptomyces exfoliatus (Streptomyces hydrogenans): P19992

This is EC 1.1.1.53, 3alpha(or 20beta)-hydroxysteroid dehydrogenase.
Other names: (R)-20-hydroxysteroid dehydrogenase; cortisone reductase
Class: Oxidoreductases (EC 1.-.-.-) > Acting on the CH-OH group of donors (EC 1.1.-.-) > With NAD(+) or NADP(+) as acceptor (EC 1.1.1.-)
Comments:
- The 3alpha-hydroxy group or 20beta-hydroxy group of pregnane and androstane steroids can act as donor.
